vernolate biosynthesis I

Organism: Arabidopsis thaliana
Source: AraCyc PMN 17

Reactions in order:
1. a [glycerolipid]-linoleate + 2 ferrocytochrome b5 + dioxygen + 2 H+ => a [glycerolipid]-vernolate + 2 ferricytochrome b5 + H2O (EC 1.14.18; RXN-9703)
   enzyme: fatty acid in-chain hydroxylase, encoded by CYP77A6 (AT3G10570); evidence: PMID 19959665. Note: CYP77A6 is an in-chain fatty acid hydroxylase involved in cutin biosynthesis. No cuticle could be observed in flower petals of the CYP77A6 mutant plants. The mutants had a complete reduction of 10,16-dihydroxypalmitate, concomitant with an increase of 16- hydroxypalmitate [PMID 19959665]. Microsome fractions of yeast cells expressing CYP77A6 was shown to metabolize 16-hydroxypalmitate to form dihydroxypalmitates [PMID 19959665].
   enzyme: enzyme, encoded by AT5G04630, AT1G64900, AT3G03470, AT3G10560, AT1G11600, AT5G61320
   enzyme: linoleate epoxidase, encoded by AT5G04660; evidence: PMID 19120447. Note: An epoxide hydrolase activity was detected in microsomes isolated from Arabidopsis seedlings. The activity was also found in the cytosol fraction. The epoxide hydrolase was able to convert epoxides generated by CYP77A4 to their corresponding diols [PMID 19120447]. The catalytic activity of CYP77A4 was demonstrated by incubating radiolabeled free fatty acids with microsomes from yeast expressing CYP77A4. CYP77A4 catalyzed epoxidation of oleate, linoleate and linolenate, but not saturated stearate. In addition, CYP77A4 also had fatty acid in-chain hydroxylase activity towards laureate and oleate. The enzyme activities were NADPH-dependent [PMID 19120447]. It is noteworthy that CYP77A4 differs from CYP726A1, an enzyme identified in E. lagaseae. CYP726A1 was able to epoxidize linoleate incorporated into phosphatidylcholine, whereas CYP77A4 metabolizes free fatty acids.

Genes (9): CYP77A6, CYP77A9, CYP89A2, CYP77A4, CYP89A9, UNE9, CYP77B1, CYP89A3, CYP89A7

Identifier: PWY-6014
Pathway class: Vernolate Biosynthesis
Linked pathways: a [glycerolipid]-linoleate -> linoleate biosynthesis I (plants)
References: PMID 8489257, 8267615, 9572738, 9930408

Summary:
Supporting evidence for this pathway in Arabidopsis thaliana col: Enzyme(s) that catalyzes one or more of the key reactions in this pathway were predicted in Arabidopsis thaliana col. Summary from MetaCyc: About This Pathway Vernolate (vernolic acid) is an unusual fatty acid with an 18-carbon chain that contains a cis double bond at position 9 and an epoxy group at positions 12-13. This unusual fatty acid is found in high concentration (from 60 up to 75%) in seed oils of several Asteraceae genera, including Stokesia, Vernonia, and Crepis [PMID 7033990], as well as certain Euphorbiaceae species such as Euphorbia lagascae and Bernardia pulchella. Small amount of vernolate and related epoxy fatty acids are also found in Avena sativa (white oat) [PMID 18707115]. Epoxy fatty acids are valuable products and are widely used as plastisizers. The ability of the epoxy group to crosslink makes vernolate-containing oils useful in adhesives and coating materials such as paint. It can also be used as a precursor of monomeric components of nylon-11 and nylon-12. Epoxy fatty acids are valuable products and are widely used as plastisizers. The ability of the epoxy group to crosslink makes vernolate-containing oils useful in adhesives and coating materials such as paint. It can also be used as a precursor of monomeric components of nylon-11 and nylon-12. Several types of enzymes have been reported to catalyze the synthesis of vernolate from linoleate. A cytochrome P450 that acts on linoleate bound to phosphatidylcholine [PMID 8489257] as well as on free linoleate [PMID 8267615] has been described from developing seeds of Euphorbia lagascae (see vernolate biosynthesis II). The same plant was also reported to have a peroxygenase that can epoxidize free linoleate to generate vernolate [PMID 8267615, 21784965] (see vernolate biosynthesis III). In Crepis palaestina a fatty acid desaturase-like enzyme is responsible for the epoxidation (this pathway) [PMID 9572738]. General Background In Crepis palaestina a fatty acid desaturase-like enzyme is responsible for the epoxidation [PMID 9572738]. When the enzyme was expressed in Arabidopsis thaliana, the seed oil from the recombinant plants was found to contain 15% vernolate [PMID 9572738]. Study of the enzyme from Vernonia galamensis showed that the enzyme acts of vernolate incorporated into phosphatidylcholine. After the synthesis the vernolate groups are transferred to the triacylglycerol pool, where they accumulate [PMID 9930408]. The enzyme from Vernonia galamensis was shown to be a desaturase-type enzyme.
